Organism: Bacillales
Source: RegPrecise 3
Regulator type: Transcription factor
Genomes: Bacillus clausii KSM-K16 (7 genes); Oceanobacillus iheyensis HTE831 (9 genes)
Most common sites: TGTGATATATCAGATTTCATA, GTTGATATATCAGATATCAAC, TCTGATATATCATATACCAAA

Regulated gene orthologs, most conserved first:
- garR (Predicted transcriptional regulator for galactarate utilization, GntR family): 2 of 2 genomes (ABC3016, OB2847)
- kdgD (5-dehydro-4-deoxyglucarate dehydratase (EC 4.2.1.41)): 2 of 2 genomes (ABC3015, OB2845)
- kgsD (Ketoglutarate semialdehyde dehydrogenase (EC 1.2.1.26) # in D-glucarate/D-galactarate catabolism): 2 of 2 genomes (ABC3014, OB2840)
- garD2 (D-galactarate dehydratase (EC 4.2.1.42), alternative enzyme): 2 of 2 genomes (ABC3013, OB2843)
- tctC_Gar (Tripartite tricarboxylate transporter family receptor, putative transporter for galactarate): 1 of 2 genomes (ABC3012)
- tctB_Gar (Tripartite tricarboxylate transporter family small permease component, putative transporter for galactarate): 1 of 2 genomes (ABC3011)
- tctA_Gar (Tripartite tricarboxylate transporter family large permease component, putative transporter for galactarate): 1 of 2 genomes (ABC3010)

Regulog: GarR - Bacillales
Biological process: Galactarate utilization
Effector: Galactarate
Regulator family: GntR/Others
